# GH1
Organism: Homo sapiens
Protein name: Somatotropin

Receptors in cell-cell communication lists:
1. GHR (Growth hormone receptor): listed by CellCall (via LIANA), CellChatDB (via LIANA), CellChatDB v2, CellPhoneDB (via LIANA), CellPhoneDB v5, CellTalkDB, Cellinker (via LIANA), ConnectomeDB2025, Guide to Pharmacology (via LIANA), ICELLNET (via LIANA), ICELLNET v2, LIANA consensus, LRdb, NicheNet v1, NicheNet v2, OmniPath ligrecextra, Pavlicev 2017, Qiao 2014, Ramilowski 2015, connectomeDB2020, iTALK; GH signalling; secreted signaling; KEGG: hsa04060; Signaling by Somatotropin; ligand-receptor; Cytokine: type 1; secreted ligand; literature supported; stimulation; PMID 2387255, 7862673, 12105275, 1935820, 1549776, 31279174, 31100495, 9030599, 11851338, 9571026, 8943276, 24243840, 33312162, 17500058, 29145629, 21889455, 9353194, 23331499, 7691587, 1948064, 2825030, 26713839, 3349036, 19927328, 24280222, 10551877
2. PRLR (Prolactin receptor): listed by CellCall (via LIANA), CellChatDB (via LIANA), CellChatDB v2, CellPhoneDB (via LIANA), CellTalkDB, Cellinker (via LIANA), ConnectomeDB2025, LIANA consensus, LRdb, NicheNet v2, OmniPath ligrecextra, Pavlicev 2017, Qiao 2014, Ramilowski 2015, connectomeDB2020, iTALK; GH signalling; secreted signaling; secreted ligand; literature supported; stimulation; PMID 23192981, 27003442, 9556914, 7984244, 31100495, 15082796, 24243840, 29145629, 20053995, 23331499, 16546209
3. EPOR (Erythropoietin receptor): listed by CellCall (via LIANA), Cellinker (via LIANA), LIANA consensus
4. STRAP (Serine-threonine kinase receptor-associated protein): listed by Qiao 2014